One subsystem of iCHOv1, a genome-scale metabolic model of Cricetulus griseus: 5 reactions and 1 gene.

1. Lysosomal Acid Phosphorylase (CoA)
   CoA + H2O => Dephospho-CoA + Phosphate  (extracellular space)

2. Phosphatase (pan4p), EC 3.1.3.-
   H2O + Pantetheine 4'-phosphate => Phosphate + Pantetheine  (cytosol)

3. Hydrolase Class   RXN R02973, EC 3.5.1.92
   H2O + Pantetheine => Cysteamine + (R)-Pantothenate  (cytosol)
   Genes: Vnn1

4. ATP:pantothenate 4-phosphotransferase Pantothenate and CoA biosynthesis EC:2.7.1.33
   N-[(R)-pantothenoyl]-L-cysteinate + ATP => N-((R)-4-Phosphopantothenoyl)-L-cysteine + ADP + H+  (cytosol)

5. ATP:pantothenate 4-phosphotransferase Pantothenate and CoA biosynthesis EC:2.7.1.33
   N-[(R)-pantothenoyl]-L-cysteinate + ATP <=> N-((R)-4-Phosphopantothenoyl)-L-cysteine + ADP + H+  (mitochondria)

Subsystem: COA CATABOLISM